IQSEC2 (IQ motif and Sec7 domain 2)
Signalling relations curated in SPIKE. Organism: Homo sapiens.

Member of: GEFs (family)